Cellular signal pathway diagram of hypothermia at 4 h after temperature intervention
Hypothermia regulates mitophagy and apoptosis via PINK1/Parkin-VDAC 3 signaling pathway during oxygen-glucose deprivation/recovery injury. Luying Zhang, et al. Sci Rep. 2025;15(NA). PMC11806084, F8

Cellular signal pathway diagram of hypothermia at 4 h after temperature intervention. Under the condition of OGD/R, hypothermia inhibited Parkin recruitment to mitochondria and magnified mPTP opening via the high expression of VDAC3, and then aggravated the release of Cyt C through mPTP. Hypothermia also increased the expression of SQSTM/p62 and Beclin-1, but did not change the ratio of LC3B II/LC3B I. Finally, hypothermia induced apoptosis but did not promote mitophagy. The recruitment of Parkin from cytoplasm to mitochondria might be relevant to the overexpression of Bcl-2. (Cleaved PINK1, cPINK1; OMM, outer mitochondrial membrane; IMS, inner mitochondrial stroma; IMM, inner mitochondrial membrane). Red represents the different effects between 2 h and 4 h after hypothermia intervention

Text mining of the figure suggests these Homo sapiens genes: FGFR1, PINK1, BCL2, BECN1, CASP1, CASP2, CASP4, CASP5, CASP6, CASP8, CASP9, CASP10, CASP12, CASP14, CASP3, CASP7, VDAC3, VDAC1P5, GTF2H1, SQSTM1, KHDRBS1, NUP62, DCTN4, MAP1LC3B
